3-Phosphonopyruvate (cpd01807) in ModelSEED biochemistry

formula C3H3O6P, charge -2, mass 165.0; SMILES O=C([O-])C(=O)CP(=O)([O-])O; InChIKey CHDDAVCOAOFSLD-UHFFFAOYSA-L

Synonyms: 3-(hydroxyphosphinato)-2-oxopropanoate; 3-phosphonatopyruvate dianion; 3-phosphopyruvate(2-)

KEGG C02798; MetaCyc CPD-235; ChEBI 71402; BiGG 3pop

Formed in:
- Phosphonoalanine => 3-Phosphonopyruvate (rxn02846)
- Phosphonoalanine + N-Acetyl-L-2-amino-6-oxopimelate reduced <=> 3-Phosphonopyruvate + N-acetyl-LL-2,6-diaminopimelate (rxn10866)
- 2-Oxo-4-phosphonobutanoate => 3-Phosphonopyruvate (rxn15836)
Consumed in:
- 3-Phosphonopyruvate => Phosphoenolpyruvate + H+ (rxn00462, EC 5.4.2.9)
- L-Glutamate + 3-Phosphonopyruvate <=> 2-Oxoglutarate + Phosphonoalanine (rxn02844, EC 2.6.1.-)
- H+ + 3-Phosphonopyruvate => CO2 + Phosphonoacetaldehyde (rxn02845, EC 4.1.1.82)
- H2O + 3-Phosphonopyruvate => Phosphate + Pyruvate + H+ (rxn11734, EC 3.11.1.3)
- H2O + Acetyl-CoA + 3-Phosphonopyruvate => CoA + H+ + (R)-2-(phosphomethyl)malate (rxn48545, EC 2.3.3.19)
- H2O + Acetyl-CoA + 3-Phosphonopyruvate => CoA + H+ + (R)-2-(phosphonomethyl)malate (rxn53268)